DEFB129 (Homo sapiens): relations recorded in Comparative Toxicogenomics Database
This database curates links between chemicals and genes. Its gene-to-gene pairs are inferred by rule, often only because both genes are linked to the same chemical, so the cited papers may not show a direct effect.

DEFB129 is affected by CGP 52608 [PMID 28238834]; Nicotine [PMID 23825647]; benzo[a]pyrene [PMID 27901495]; bisphenol A [PMID 31715268]; propanal [PMID 26079696].
DEFB129 is in a complex with RORA.